Organism: Homo sapiens
Source: CollecTRI2
Regulator class: other regulator or complex
Content: signed links from curated resources and from text mining of abstracts (ExTRI2); counts in brackets are statements of an increase or a decrease

Activated targets (1):
- LMX1A (LIM homeobox transcription factor 1 alpha): GOA; PMID 25640183

Regulator: WNT3 (Wnt family member 3)
